booth_bose_cont.ode (SBML model, repository matthiaskoenig/sbmlutils)

XPP model
This model was converted from XPP ode format to SBML using sbmlutils-0.1.5a6.
# $Id: booth_bose.ode,v 1.29 2004/02/09 21:41:46 billl Exp $ # Edited by Luke Yuri Prince on 14/1/15 ## booth_bose.ode ## Pinsky-Rinzel pyramidal cell ## |||#||| # parameter values par Isom0=-0.5 par Iden0=0 par gLs=0.1 gLd=0.1 gNa=30 gKdr=15 gCa=10 gKahp=0.8 gKC=15 par VNa=55 par VCa=80 VK=-75 VL=-60 Vsyn=0 par gc=1.425 par pp=0.5 Cm=3 par alphac=2 betac=0.1 par gnmda=1.75 # output cols are t, ODEs, AUXs in order, here: # t vs vd cad hs ns sd cd qd gqk gkc Vs'=(-gLs*(Vs-VL)-gNa*(Minfs(Vs)^2)*hs*(Vs-VNa)-gKdr*ns*(Vs-VK)+(gc/pp)*(Vd-Vs)+Isom0/pp)/Cm Vd'=(-gLd*(Vd-VL)-ICad-gKahp*qd*(Vd-VK)-gKC*cd*chid*(Vd-VK)+(gc*(Vs-Vd))/(1.0-pp)-Inmda/(1-pp)+Iden0/(1-pp))/Cm Cad'=-0.13*ICad-0.075*Cad hs'=alphahs(Vs)-(alphahs(Vs)+betahs(Vs))*hs ns'=alphans(Vs)-(alphans(Vs)+betans(Vs))*ns sd'=alphasd(Vd)-(alphasd(Vd)+betasd(Vd))*sd cd'=(cinf(Vd)-cd)/tauc(Vd) qd'=(qinf(Cad)-qd)/tauq(Cad)
# pyramidal cell functions ICad= gCa*sd*sd*(Vd-VCa) Inmda=gnmda*(Vd-0)/(1+0.28*exp(-0.062*(Vd-0))) alphams(v)= 0.32*(-46.9-v)/(exp((-46.9-v)/4.0)-1.0) betams(v)= 0.28*(v+19.9)/(exp((v+19.9)/5.0)-1.0) Minfs(v)= alphams(v)/(alphams(v)+betams(v)) alphans(v)= 0.016*(-24.9-v)/(exp((-24.9-v)/5.0)-1.0) betans(v)= 0.25*exp(-1.0-0.025*v) alphahs(v)= 0.125*exp((-43.0-v)/18.0) betahs(v)= 4/(1.0+exp((-20.0-v)/5.0)) alphasd(v)= 1.6/(1.0+exp(-0.072*(v-5.0))) betasd(v)= 0.02*(v+8.9)/(exp((v+8.9)/5.0)-1.0) qinf(Ca)= (0.7894*exp(0.0002726*Ca))-(0.7292*exp(-0.01672*Ca)) tauq(Ca)= (657.9*exp(-0.02023*Ca))+(301.8*exp(-0.002381*Ca)) cinf(v)=(1.0/(1.0+exp((-10.1-v)/0.1016)))^0.00925 tauc(v)=3.627*exp(0.03704*v) chid=1.073*sin(0.003453*Cad+0.08095)+0.08408*sin(0.01634*Cad-2.34)+0.01811*sin(0.0348*Cad-0.9918) #chid=-1+2/(1+exp((-Cad)/96.82))
# auxiliary eqns # aux sdc = (gc/pp)*(Vd-Vs) # aux ICa = ICad aux gkq = gKahp*qd aux gkc = gKC*cd*chid # initial conditions init Vs=-62.89223689 init Vd=-62.98248752 init Cad=0.21664282 init hs=0.99806345 init ns=0.00068604 init sd=0.01086703 init qd=0.0811213 init cd=0.00809387 # integrator params @ maxstor=80000,total=1000,bound=10000,xlo=0,xhi=1.5e3,ylo=-100,yhi=30 @ meth=cvode,atol=0.0001,toler=0.0001,dt=0.3 done
This file has been produced by sbmlutils.
Copyright © 2017 Matthias Koenig
Redistribution and use of any part of this model, with or without modification, are permitted provided that the following conditions are met:
Redistributions of this SBML file must retain the above copyright notice, this list of conditions and the following disclaimer.
Redistributions in a different form must reproduce the above copyright notice, this list of conditions and the following disclaimer in the documentation and/or other materials provided with the distribution.


Rules and equations
- d(Vs)/dt = ((-gLs) * (Vs - VL) - gNa * Minfs(Vs)^2 * hs * (Vs - VNa) - gKdr * ns * (Vs - VK) + gc / pp * (Vd - Vs) + Isom0 / pp) / Cm
- d(Vd)/dt = ((-gLd) * (Vd - VL) - ICad - gKahp * qd * (Vd - VK) - gKC * cd * chid * (Vd - VK) + gc * (Vs - Vd) / (1 - pp) - Inmda / (1 - pp) + Iden0 / (1 - pp)) / Cm
- d(Cad)/dt = (-0.13) * ICad - 0.075 * Cad
- d(hs)/dt = alphahs(Vs) - (alphahs(Vs) + betahs(Vs)) * hs
- d(ns)/dt = alphans(Vs) - (alphans(Vs) + betans(Vs)) * ns
- d(sd)/dt = alphasd(Vd) - (alphasd(Vd) + betasd(Vd)) * sd
- d(cd)/dt = (cinf(Vd) - cd) / tauc(Vd)
- d(qd)/dt = (qinf(Cad) - qd) / tauq(Cad)
- ICad = gCa * sd * sd * (Vd - VCa)
- Inmda = gnmda * (Vd - 0) / (1 + 0.28 * exp((-0.062) * (Vd - 0)))
- (variable not named in the file) = 0.32 * (-46.9 - v) / (exp((-46.9 - v) / 4) - 1)
- (variable not named in the file) = 0.28 * (v + 19.9) / (exp((v + 19.9) / 5) - 1)
- (variable not named in the file) = alphams(v) / (alphams(v) + betams(v))
- (variable not named in the file) = 0.016 * (-24.9 - v) / (exp((-24.9 - v) / 5) - 1)
- (variable not named in the file) = 0.25 * exp(-1 - 0.025 * v)
- (variable not named in the file) = 0.125 * exp((-43 - v) / 18)
- (variable not named in the file) = 4 / (1 + exp((-20 - v) / 5))
- (variable not named in the file) = 1.6 / (1 + exp((-0.072) * (v - 5)))
- (variable not named in the file) = 0.02 * (v + 8.9) / (exp((v + 8.9) / 5) - 1)
- (variable not named in the file) = 0.7894 * exp(0.0002726 * Ca) - 0.7292 * exp((-0.01672) * Ca)
- (variable not named in the file) = 657.9 * exp((-0.02023) * Ca) + 301.8 * exp((-0.002381) * Ca)
- (variable not named in the file) = (1 / (1 + exp((-10.1 - v) / 0.1016)))^0.00925
- (variable not named in the file) = 3.627 * exp(0.03704 * v)
- chid = 1.073 * sin(0.003453 * Cad + 0.08095) + 0.08408 * sin(0.01634 * Cad - 2.34) + 0.01811 * sin(0.0348 * Cad - 0.9918)
- gkq = gKahp * qd
- gkc = gKC * cd * chid

Functions
- max(x, y) = {x if x > y; otherwise y}
- min(x, y) = {x if x < y; otherwise y}
- heav(x) = {0 if x < 0; 0.5 if x = 0; 1 if x > 0}

Parameters
Isom0 = -0.5; Iden0 = 0; gLs = 0.1; gLd = 0.1; gNa = 30; gKdr = 15; gCa = 10; gKahp = 0.8; gKC = 15; VNa = 55; VCa = 80; VK = -75
VL = -60; Vsyn = 0; gc = 1.425; pp = 0.5; Cm = 3; alphac = 2; betac = 0.1; gnmda = 1.75; Vs = -62.8922; Vd = -62.9825; Cad = 0.216643; hs = 0.998063
ns = 0.00068604; sd = 0.010867; qd = 0.0811213; cd = 0.00809387